Relations of Homo sapiens PRADC1 in Comparative Toxicogenomics Database, through Pathway Commons
Gene-to-gene relations here were derived automatically, often by joining two papers through a shared chemical. They need not mean that one gene acts on the other.

PRADC1 has its expression controlled by NOG [PMID 27188386].
PRADC1 has its state changed by AQP7 [PMID 11972053, 32406909]; AQP9 [PMID 11972053, 19341753, 32406909]; AS3MT [PMID 28537708, 32406909]; CTSL [PMID 23968587, 32406909]; GSTO1 [PMID 16930657, 32406909]; PNP [PMID 12928150, 19248796, 32406909]; SLCO1B1 [PMID 16479312, 32406909].
PRADC1 is affected by N(alpha)-methyl-L-tryptophan [PMID 31054353]; arsenite(3-) [PMID 32406909]; bis(2-ethylhexyl) phthalate [PMID 28412506]; bisphenol A [PMID 30903817]; copper(II) sulfate [PMID 19549813]; cyclosporin A [PMID 20106945, 25562108]; dorsomorphin [PMID 27188386]; doxorubicin [PMID 29803840]; leflunomide [PMID 28988120]; sodium arsenite [PMID 34032870]; temozolomide [PMID 31758290]; triclosan [PMID 30510588]; valproic acid [PMID 15901671, 23179753, 24383497, 25979313, 26272509, 27188386 and 2 more]; vorinostat [PMID 27188386].
PRADC1 is in a complex with G3BP1.